Pathway figure: Potential signaling mechanism for ERK activation by lysoPC
Paper: Activation of Mitogen-Activated Protein Kinases by Lysophosphatidylcholine-Induced Mitochondrial Reactive Oxygen Species Generation in Endothelial Cells. Nobuo Watanabe, et al. Am J Pathol. 2006 May;168(5):1737-1748. PMC1606607, F13
Automatic matches of the figure's words to Homo sapiens gene names (unchecked): MAPK9, MAPK8, MAPK10, MAPK1, MAPK3

Caption: Potential signaling mechanism for ERK activation by lysoPC. Ca2+ influx from the extracellular stores induced by lysoPC exposure leads to uptake of the ion in mitochondria where it causes ROS production, possibly at multiple sites (respiratory chain complexes and TCA cycle dehydrogenases). Lipid peroxides generated as a result of membrane oxidation activate the ERK MAPK pathway. Impairment of electron transport with rotenone or antimycin A decreases mitochondrial Ca2+ uptake and thereby attenuates ERK activation.
